# CYP2D6 polymorphism for poor drug metabolism
KEGG variant 1565v1, Homo sapiens
Type: 
Gene: CYP2D6  cytochrome P450 family 2 subfamily D member 6 (gene/pseudogene)

Variations
- *3; dbSNP: rs35742686
- *4 G>A at splice site; ClinVar: 16889; dbSNP: rs3892097
- *5 deletion; ClinVar: 16890
- *6; dbSNP: rs5030655

References
- Zanger UM et al. Cytochrome P450 2D6: overview and update on pharmacology, genetics, biochemistry. Naunyn Schmiedebergs Arch Pharmacol 369:23-37 (2004) doi:10.1007/s00210-003-0832-2
- Hicks JK et al. Clinical Pharmacogenetics Implementation Consortium (CPIC) Guideline for CYP2D6 and CYP2C19 Genotypes and Dosing of Selective Serotonin Reuptake Inhibitors. Clin Pharmacol Ther 98:127-34 (2015) doi:10.1002/cpt.147
- Zhou SF. Polymorphism of human cytochrome P450 2D6 and its clinical significance: Part I. Clin Pharmacokinet 48:689-723 (2009) doi:10.2165/11318030-000000000-00000
- Gardiner SJ and Begg EJ. Pharmacogenetics, drug-metabolizing enzymes, and clinical practice. Pharmacol Rev 58:521-90 (2006) doi:10.1124/pr.58.3.6
